Disease: Oculomotor-abducens synkinesis
KEGG disease H02814
Category: Nervous system disease

Oculomotor-abducens synkinesis (OCABSN) is the involuntary movement of the eyes or eyelids  with a voluntary attempt at another eye or facial movement. It has been reported that mutations in ACKR3 cause this disease. The chemokine receptor CXCR4 and its ligand CXCL12 regulate oculomotor nerve development. ACKR3 encodes an atypical chemokine receptor that binds CXCL12 and functions as a scavenger receptor, regulating levels of CXCL12 available for CXCR4 signaling.

Genes
  ACKR3 (atypical chemokine receptor 3)

Classification
  Human diseases in ICD-11 classification > 09 Diseases of the visual system > Strabismus or ocular motility disorders > 9C81  Ocular motor nerve palsies

Cross-references
  ICD-11: 9C81.Y
  OMIM: 619215

References
  Whitman MC et al. Decreased ACKR3 (CXCR7) function causes oculomotor synkinesis in mice and humans. Hum Mol Genet 28:3113-3125 (2019) doi:10.1093/hmg/ddz137
  Whitman MC et al. Loss of CXCR4/CXCL12 Signaling Causes Oculomotor Nerve Misrouting and Development of Motor Trigeminal to Oculomotor Synkinesis. Invest Ophthalmol Vis Sci 59:5201-5209 (2018) doi:10.1167/iovs.18-25190
